A human gene variant entry

## Variations
  Allelic loss on 8p

## Networks
  PI3K signaling (cancer) (nt06214)
  Prostate cancer (nt06272)

## Diseases
  Prostate cancer (H00024)

This variant is NKX3-1 loss.
KEGG variant 4824v1, Homo sapiens
Type: 
Gene: NKX3-1  homeobox protein Nkx-3.1 isoform 1

## References
  Gurel B et al. NKX3.1 as a marker of prostatic origin in metastatic tumors. Am J Surg Pathol 34:1097-105 (2010) PMID:20588175
  Ouyang X et al. Loss-of-function of Nkx3.1 promotes increased oxidative damage in prostate carcinogenesis. Cancer Res 65:6773-9 (2005) PMID:16061659
